Caption: The molecular mechanism of hepatic lipid metabolism disorder caused by NaAsO2 through regulating the ERK/PPAR signaling pathway.
Paper: The Molecular Mechanism of Hepatic Lipid Metabolism Disorder Caused by NaAsO2 through Regulating the ERK/PPAR Signaling Pathway. Liping Wu, et al. Oxid Med Cell Longev. 2022;2022:6405911. PMC8938049, F3
Pathway figure: Molecular Mechanism of Hepatic Lipid Metabolism Disorder Caused by NaAsO2 through Regulating the ERK/PPAR Signaling Pathway
